Equation: acetylpyruvate + H2O = acetate + pyruvate + H(+)
Left side:
- acetylpyruvate: CHEBI:15360; formula C5H5O4, charge -1; SMILES CC(=O)CC(=O)C(=O)[O-]
- H2O [water]: CHEBI:15377; formula H2O, charge 0; SMILES O
Right side:
- acetate: CHEBI:30089; formula C2H3O2, charge -1; SMILES CC(=O)[O-]
- pyruvate: CHEBI:15361; formula C3H3O3, charge -1; SMILES CC(=O)C(=O)[O-]
- H(+) [hydron]: CHEBI:15378; formula H, charge 1; SMILES [H+]
Reaction SMILES (left to right): CC(=O)CC(=O)C(=O)[O-].[H]O[H]>>CC(=O)[O-].CC(=O)C(=O)[O-].[H+]
Status: approved, chemically balanced.
Specific form of: a 3-acylpyruvate + H2O = a carboxylate + pyruvate + H(+) (RHEA:19009)

Enzymes curated in Swiss-Prot (6 proteins, 6 organisms):
- Homo sapiens (Human): FAHD1 (Q6P587; experimental; PMID:21878618, PMID:30348641)
- Mus musculus (Mouse): Fahd1 (Q8R0F8; experimental; PMID:32068790)
- Bos taurus (Bovine): FAHD1 (Q2HJ98; by similarity)
- Dictyostelium discoideum (Social amoeba): fahd1 (Q86I22; by similarity)
- Pongo abelii (Sumatran orangutan) (Pongo pygmaeus abelii): FAHD1 (Q5RDW0; by similarity)
- Rattus norvegicus (Rat): Fahd1 (Q6AYQ8; by similarity)

Literature: PMID:236305, PMID:21878618

Enzyme classification: EC 3.7.1.6, acetylpyruvate hydrolase
Gene Ontology function: GO:0018773 acetylpyruvate hydrolase activity
Cross-references: MetaCyc ACETYLPYRUVATE-HYDROLASE-RXN; KEGG R00324
Rhea entry RHEA:16097.
